Curated chemical-gene interactions, Comparative Toxicogenomics Database
Organism: Ovis aries

Interactions in context:
- the compound inhibits the reaction [tributyltin results in increased expression of ABCA1 mRNA] (PMID 31006824)
- the compound inhibits the reaction [tributyltin results in increased expression of ABCA1 protein] (PMID 31006824)
- the compound inhibits the reaction [tributyltin results in increased expression of STAR mRNA] (PMID 31006824)

Compound: UVI 3003 (MeSH C525131)
